# Auditory neuropathy
KEGG disease H02339
Category: Nervous system disease

Auditory neuropathy is a rare form of deafness characterized by an absent or abnormal auditory brainstem response with preservation of outer hair cell function. DIAPH3 has been identified as the gene responsible for autosomal dominant nonsyndromic auditory neuropathy. Recently, it has been reported that an autosomal recessive auditory neuropathy and optic atrophy (ANOA) is caused by mutations in the FDXR gene.

Genes
  (AUNA1) DIAPH3 (diaphanous related formin 3)
  (AUNA2) ATP11A (ATPase phospholipid transporting 11A)
  (AUNA3) TMEM43 (transmembrane protein 43)
  (ANOA) FDXR (ferredoxin reductase)

Pathways
  Cytoskeleton in muscle cells (hsa04820)
  Regulation of actin cytoskeleton (hsa04810)

Networks
  Efferocytosis (nt06535)
  Cytoskeleton in muscle cells (nt06539)

Subgroups
  Autosomal dominant auditory neuropathy (AUNA)
  Auditory neuropathy and optic atrophy (ANOA)

Classification
  Human diseases in ICD-11 classification > 10 Diseases of the ear or mastoid process > Disorders with hearing impairment > AB57  Auditory synaptopathy or neuropathy
  Pathway-based classification of diseases > Cellular processes > nt06535  Efferocytosis
  Pathway-based classification of diseases > Cellular processes > nt06539  Cytoskeleton in muscle cells

Cross-references
  ICD-11: AB57
  MeSH: C563790
  OMIM: 609129 620384 619832 617717

References
  Kim TB et al. A gene responsible for autosomal dominant auditory neuropathy (AUNA1) maps to 13q14-21. J Med Genet 41:872-6 (2004) doi:10.1136/jmg.2004.020628
  Schoen CJ et al. Increased activity of Diaphanous homolog 3 (DIAPH3)/diaphanous causes hearing defects in humans with auditory neuropathy and in Drosophila. Proc Natl Acad Sci U S A 107:13396-401 (2010) PMID:20624953 [AUNA1]
  Lang-Roth R et al. AUNA2: A Novel Type of Non-Syndromic Slowly Progressive Auditory Synaptopathy/Auditory Neuropathy with Autosomal-Dominant Inheritance. Audiol Neurootol 22:30-40 (2017) PMID:28601886 [AUNA2]
  Jang MW et al. A nonsense TMEM43 variant leads to disruption of connexin-linked function and autosomal dominant auditory neuropathy spectrum disorder. Proc Natl Acad Sci U S A 118:2019681118 (2021) PMID:34050020 [AUNA3]
  Paul A et al. FDXR Mutations Cause Sensorial Neuropathies and Expand the Spectrum of Mitochondrial Fe-S-Synthesis Diseases. Am J Hum Genet 101:630-637 (2017) PMID:28965846 [ANOA]
